Organism: Shigella sonnei (strain Ss046)

Sub-pathway: CDP-diacylglycerol from sn-glycerol 3-phosphate
Step 1 of 3: Glycerol-3-phosphate acyltransferase, gene plsB (SSON_4221), UniProt Q3YUU3, EC 2.3.1.15
  sn-glycerol 3-phosphate + an acyl-CoA = a 1-acyl-sn-glycero-3-phosphate + CoA [RHEA:15325]
  Location: Cell inner membrane; Peripheral membrane protein; Cytoplasmic side
  Evidence for the pathway: by sequence model

Pathway: CDP-diacylglycerol biosynthesis (phospholipid metabolism) in Shigella sonnei (strain Ss046).
